Organism: Coxiella burnetii (strain Dugway 5J108-111)

Member: Elongation factor P, gene efp (CBUD_0045), UniProt A9KEY9
  Location: Cytoplasm
  Function: Involved in peptide bond synthesis. Alleviates ribosome stalling that occurs when 3 or more consecutive Pro residues or the sequence PPG is present in a protein, possibly by augmenting the peptidyl transferase activity of the ribosome. Modification of Lys-34 is required for alleviation.
  Evidence for the pathway: by sequence model

Pathway: polypeptide chain elongation (protein biosynthesis) in Coxiella burnetii (strain Dugway 5J108-111).
